The insulin and leptin-melanocortin signaling pathway is responsible for maintaining energy and metabolic balance by controlling appetite
Gene-Diet Interactions in Childhood Obesity. William S Garver. Curr Genomics. 2011 May;12(3):180-189. PMC3137003, F2

The insulin and leptin-melanocortin signaling pathway is responsible for maintaining energy and metabolic balance by controlling appetite. The melanocortin-4 receptor (MC4R) encoded by the MC4R gene binds to peptide hormones (α-MSH or AgRP) secreted from either α-MSH or AgRP expressing neurons, respectively, present in the arcuate nucleus of the hypothalamus. Studies indicate that MC4R gene variants interact with the diet by increasing preference for a specific nutrient (fat) and decreasing satiety to promote increased weight gain. AgRP, agouti-related peptide; POMC, proopiomelanocortin; α-MSH, α-melanocyte stimulating hormone.

Candidate Homo sapiens genes, from OCR of the figure and alias matching: AGRP, MC4R, POMC
